Troriluzole (USAN)
KEGG drug D11414

Properties:
* Formula: C15H16F3N5O4S
* Exact mass: 419.0875
* Mol weight: 419.38

Efficacy:
* Neuroprotectant

Pathways of the targets:
* Neuroactive ligand-receptor interaction (hsa04080)
* Glutamatergic synapse (hsa04724)

Classification:
* Anatomical Therapeutic Chemical (ATC) classification > N NERVOUS SYSTEM > N07 OTHER NERVOUS SYSTEM DRUGS > N07X OTHER NERVOUS SYSTEM DRUGS > N07XX Other nervous system drugs > N07XX23 Troriluzole
* Target-based classification of drugs > Ion channels > Ligand-gated ion channels > Glutamate (ionotropic), non-NMDA > GRIA
* Target-based classification of drugs > Ion channels > Ligand-gated ion channels > Glutamate (ionotropic), non-NMDA > GRIK
* Target-based classification of drugs > Ion channels > Ligand-gated ion channels > Glutamate (ionotropic), NMDA > GRIN (NMDAR)

Comment:
* Treatment of spinocerebellar ataxia (SCA)
* ATC code: N07XX23
* Chemical structure group: DG03011

Cross-references:
* CAS: 1926203-09-9
* PubChem: 384585392
